NKL subclass homeoboxes and pseudogenes
Organism: Homo sapiens
Source: HGNC, mainclass

Members (51):
- BARHL1, BARHL2, BARX1, BARX2, BSX, DBX1, DBX2, DLX1, DLX2, DLX3, DLX4, DLX5, DLX6, EMX1, EMX2, EN1, EN2, HHEX, HLX, HMX1, HMX2, HMX3, LBX1, LBX2, MSX1, MSX2, NANOG, NANOGP1, NANOGP8, NKX1-1, NKX1-2, NKX2-1, NKX2-2, NKX2-3, NKX2-4, NKX2-5, NKX2-6, NKX2-8, NKX3-1, NKX3-2, NKX6-1, NKX6-2, NKX6-3, NOTO, TLX1, TLX2, TLX3, VAX1, VAX2, VENTX
- VENTXP1